bicdl1 (ZFIN:ZDB-GENE-091204-439)
GO-CAM causal activity model. Organism: Danio rerio.

Annotated activities:
- bicdl1 acts causally upstream of or within vesicle transport along microtubule [genetic interaction: PMID 20360680]
- bicdl1 acts causally upstream of or within brain development [mutant phenotype: PMID 20360680]
- bicdl1 acts causally upstream of or within negative regulation of neuron projection development [genetic interaction: PMID 20360680]
- bicdl1 acts causally upstream of or within embryonic camera-type eye development [mutant phenotype: PMID 20360680]